Nucleotide Salvage Pathway in Synechocystis sp. PCC 6803
Subsystem of iSynCJ816, a genome-scale metabolic model of Synechocystis sp. PCC 6803. It holds 38 reactions and 30 genes.
The model file names no subsystems; reactions are grouped by the subsystem or pathway that their identifiers have in BiGG, VMH, KEGG or MetaCyc, so a group may be only a fragment of its pathway.

1. Uridylate kinase (dUMP), EC 2.7.4.13, 2.7.4.4, 2.7.4.9
   ATP C10H12N5O13P3 + DUMP C9H11N2O8P ⇌ ADP C10H12N5O10P2 + DUDP C9H11N2O11P2  (cytosol)
   Genes: tmk [SGL_RS12945]

2. Nucleoside-diphosphate kinase (ATP:dUDP), EC 2.7.4.6
   ATP C10H12N5O13P3 + DUDP C9H11N2O11P2 ⇌ ADP C10H12N5O10P2 + DUTP C9H11N2O14P3  (cytosol)
   Genes: SGL_RS12365

3. Nucleoside-diphosphate kinase (ATP:GDP), EC 2.7.4.6
   ATP C10H12N5O13P3 + GDP C10H12N5O11P2 ⇌ ADP C10H12N5O10P2 + GTP C10H12N5O14P3  (cytosol)
   Genes: SGL_RS12365

4. Ribonucleoside-diphosphate reductase (GDP), EC 1.17.4.1
   GDP C10H12N5O11P2 + Reduced thioredoxin → DGDP C10H12N5O10P2 + H2O + Oxidized thioredoxin  (cytosol)
   Genes: SGL_RS18250 and SGL_RS10995

5. Nucleoside-diphosphate kinase (ATP:dGDP), EC 2.7.4.6
   ATP C10H12N5O13P3 + DGDP C10H12N5O10P2 ⇌ ADP C10H12N5O10P2 + DGTP C10H12N5O13P3  (cytosol)
   Genes: SGL_RS12365

6. Nucleoside triphosphate tripolyhydrolase, EC 3.1.5.1
   DGTP C10H12N5O13P3 + H2O → Deoxyguanosine + Inorganic triphosphate  (cytosol)
   Genes: SGL_RS14375

7. Nucleoside triphosphate pyrophosphorylase (gtp), EC 3.6.1.8, 3.6.1.-, 3.6.1.9
   GTP C10H12N5O14P3 + H2O → GMP C10H12N5O8P + H+ + Diphosphate  (cytosol)
   Genes: SGL_RS18250 and SGL_RS10995

8. Guanylate kinase (GMP:ATP), EC 2.7.4.8
   ATP C10H12N5O13P3 + GMP C10H12N5O8P ⇌ ADP C10H12N5O10P2 + GDP C10H12N5O11P2  (cytosol)
   Genes: SGL_RS02240

9. 5'-nucleotidase (AMP), EC 3.1.3.5
   AMP C10H12N5O7P + H2O → Adenosine + Phosphate  (cytosol)
   Genes: surE [SGL_RS18120] or surE [SGL_RS06530]

10. Purine-nucleoside phosphorylase (Adenosine), EC 2.4.2.1
   Adenosine + Phosphate ⇌ Adenine + Alpha-D-Ribose 1-phosphate  (cytosol)

11. Adenine phosphoribosyltransferase, EC 2.4.2.8, 2.4.2.7
   Adenine + 5-Phospho-alpha-D-ribose 1-diphosphate ⇌ AMP C10H12N5O7P + Diphosphate  (cytosol)
   Genes: apt [SGL_RS09235]

12. Adenylate kinase, EC 2.7.4.3
   AMP C10H12N5O7P + ATP C10H12N5O13P3 ⇌ 2 ADP C10H12N5O10P2  (cytosol)
   Genes: SGL_RS02195 or SGL_RS05755

13. Deoxyadenylate kinase, EC 2.7.4.11, 2.7.4.13, 2.7.4.3
   ATP C10H12N5O13P3 + DAMP C10H12N5O6P ⇌ ADP C10H12N5O10P2 + DADP C10H12N5O9P2  (cytosol)
   Genes: SGL_RS02195 or SGL_RS05755

14. Nucleoside-diphosphate kinase (ATP:dADP), EC 2.7.4.6
   ATP C10H12N5O13P3 + DADP C10H12N5O9P2 ⇌ ADP C10H12N5O10P2 + DATP C10H12N5O12P3  (cytosol)
   Genes: SGL_RS12365

15. Uracil phosphoribosyltransferase, EC 2.4.2.9
   5-Phospho-alpha-D-ribose 1-diphosphate + Uracil → Diphosphate + UMP C9H11N2O9P  (cytosol)
   Genes: pyrR [SGL_RS14540] or upp [SGL_RS02850]

16. UMP kinase, EC 2.7.4.4, 2.7.4.22, 2.7.4.14
   ATP C10H12N5O13P3 + UMP C9H11N2O9P ⇌ ADP C10H12N5O10P2 + UDP C9H11N2O12P2  (cytosol)
   Genes: SGL_RS12175 or SGL_RS10105

17. Nucleoside-diphosphate kinase (ATP:UDP), EC 2.7.4.6
   ATP C10H12N5O13P3 + UDP C9H11N2O12P2 ⇌ ADP C10H12N5O10P2 + UTP C9H11N2O15P3  (cytosol)
   Genes: SGL_RS12365

18. Nucleoside triphosphate pyrophosphorylase (utp), EC 3.6.1.8, 3.6.1.9
   H2O + UTP C9H11N2O15P3 → H+ + Diphosphate + UMP C9H11N2O9P  (cytosol)
   Genes: SGL_RS04290

19. Ribonucleoside-diphosphate reductase (UDP), EC 1.17.4.1
   Reduced thioredoxin + UDP C9H11N2O12P2 → DUDP C9H11N2O11P2 + H2O + Oxidized thioredoxin  (cytosol)
   Genes: SGL_RS04290

20. Pyruvate kinase(2), EC 2.7.1.40
   H+ + Phosphoenolpyruvate + UDP C9H11N2O12P2 → Pyruvate + UTP C9H11N2O15P3  (cytosol)
   Genes: SGL_RS15640 or pyk [SGL_RS07035]

21. Adenylate cyclase, EC 4.6.1.1
   ATP C10H12N5O13P3 → CAMP C10H11N5O6P + Diphosphate  (cytosol)
   Genes: SGL_RS03900 or SGL_RS08610 or SGL_RS08340

22. ADPribose diphosphatase, EC 3.6.1.13
   ADPribose C15H21N5O14P2 + H2O → AMP C10H12N5O7P + 2 H+ + Alpha-D-Ribose 5-phosphate  (cytosol)
   Genes: SGL_RS02230 or SGL_RS05525

23. Nucleoside-triphosphatase (GTP), EC 3.6.1.5, 3.6.5.5, 3.6.1.15, 3.6.5.3, 3.6.5.1, 3.6.5.2, 3.6.5.6, 3.6.5.4
   GTP C10H12N5O14P3 + H2O → GDP C10H12N5O11P2 + H+ + Phosphate  (cytosol)
   Genes: SGL_RS15140 and fusA [SGL_RS10930] and tuf [SGL_RS10925] and SGL_RS17200 and rdgB [SGL_RS12040]

24. AMP nucleosidase, EC 3.2.2.4
   AMP C10H12N5O7P + H2O → Adenine + Alpha-D-Ribose 5-phosphate  (cytosol)

25. Nucleoside triphosphate pyrophosphorylase (itp), EC 3.6.1.8, 3.6.1.-, 3.6.1.9
   H2O + ITP C10H11N4O14P3 → H+ + IMP C10H11N4O8P + Diphosphate  (cytosol)
   Genes: SGL_RS04290

26. Nicotinate-nucleotide adenylyltransferase, EC 2.7.7.18, 2.7.7.1
   ATP C10H12N5O13P3 + H+ + Nicotinate D-ribonucleotide ⇌ Deamino-NAD+ + Diphosphate  (cytosol)
   Genes: SGL_RS05460 or SGL_RS16030

27. Guanylate cyclase, EC 4.6.1.2, 4.6.1.1
   GTP C10H12N5O14P3 → 3',5'-Cyclic GMP + Diphosphate  (cytosol)
   Genes: SGL_RS03900 or SGL_RS08610 or SGL_RS08340

28. Thymidine kinase (ATP:thymidine), EC 2.7.1.145, 2.7.1.21
   ATP C10H12N5O13P3 + Thymidine C10H14N2O5 → ADP C10H12N5O10P2 + DTMP C10H13N2O8P + H+  (cytosol)
   Genes: tmk [SGL_RS12945]

29. DTMP kinase, EC 2.7.4.13, 2.7.4.12, 2.7.4.9
   ATP C10H12N5O13P3 + DTMP C10H13N2O8P ⇌ ADP C10H12N5O10P2 + DTDP C10H13N2O11P2  (cytosol)
   Genes: tmk [SGL_RS12945]

30. Nucleoside-diphosphate kinase (ATP:dTDP), EC 2.7.4.6
   ATP C10H12N5O13P3 + DTDP C10H13N2O11P2 ⇌ ADP C10H12N5O10P2 + DTTP C10H13N2O14P3  (cytosol)
   Genes: SGL_RS12365

31. Thymidylate synthase, EC 2.1.1.45
   DUMP C9H11N2O8P + 5,10-Methylenetetrahydrofolate → 7,8-Dihydrofolate + DTMP C10H13N2O8P  (cytosol)
   Genes: SGL_RS04435

32. Ribonucleoside-diphosphate reductase (ADP), EC 1.17.4.1
   ADP C10H12N5O10P2 + Reduced thioredoxin → DADP C10H12N5O9P2 + H2O + Oxidized thioredoxin  (cytosol)
   Genes: SGL_RS18250 and SGL_RS10995

33. Nucleoside-diphosphate kinase (ATP:CDP), EC 2.7.4.6
   ATP C10H12N5O13P3 + CDP C9H12N3O11P2 ⇌ ADP C10H12N5O10P2 + CTP C9H12N3O14P3  (cytosol)
   Genes: SGL_RS12365

34. Nucleoside triphosphate pyrophosphorylase (ctp), EC 3.6.1.8, 3.6.1.9, 3.6.1.65
   CTP C9H12N3O14P3 + H2O → CMP C9H12N3O8P + H+ + Diphosphate  (cytosol)
   Genes: SGL_RS04290

35. 5'-nucleotidase (CMP), EC 3.1.3.5, 3.1.3.91
   CMP C9H12N3O8P + H2O → Cytidine + Phosphate  (cytosol)
   Genes: surE [SGL_RS18120] or surE [SGL_RS06530]

36. Cytidylate kinase (CMP), EC 2.7.4.25, 2.7.4.14
   ATP C10H12N5O13P3 + CMP C9H12N3O8P ⇌ ADP C10H12N5O10P2 + CDP C9H12N3O11P2  (cytosol)
   Genes: SGL_RS10105

37. Ribonucleoside-diphosphate reductase (CDP), EC 1.17.4.1
   CDP C9H12N3O11P2 + Reduced thioredoxin → DCDP C9H12N3O10P2 + H2O + Oxidized thioredoxin  (cytosol)
   Genes: SGL_RS18250 and SGL_RS10995

38. Nucleoside-diphosphate kinase (ATP:dCDP), EC 2.7.4.6
   ATP C10H12N5O13P3 + DCDP C9H12N3O10P2 ⇌ ADP C10H12N5O10P2 + DCTP C9H12N3O13P3  (cytosol)
   Genes: SGL_RS12365

Genes: SGL_RS12365, SGL_RS04290, tmk, apt, SGL_RS18250, SGL_RS10995, surE, SGL_RS02240, SGL_RS02195, SGL_RS05755, SGL_RS14375, pyrR, upp, SGL_RS03900, SGL_RS08610, SGL_RS08340, SGL_RS02230, SGL_RS05525, SGL_RS15140, fusA, tuf, SGL_RS17200, rdgB, SGL_RS05460, SGL_RS16030, SGL_RS10105, SGL_RS12175, SGL_RS15640, pyk, SGL_RS04435